# N-alpha-acetyltransferase 38, NatC auxiliary subunit (MAK31, YCR020C-A, UniProt P23059); also called L-A virus GAG protein N-acetyltransferase subunit MAK31, Maintenance of killer protein 31, N-terminal acetyltransferase C complex subunit MAK31, NatC complex subunit MAK31

Organism: Saccharomyces cerevisiae S288C
General function: Transcription
Specific function: Component of the NatC N-terminal acetyltransferase, which catalyzes acetylation of the N-terminus Met of L-A virus Gag protein. MAK31 is necessary for the structural stability of L-A double-stranded RNA-containing particles. Necessary for growth at 37 degrees Celsius as well as for maintenance of the killer plasmid

## Metabolites
Coenzyme A; Acetyl-CoA

## References
PMID 3916862, PMID 1574125, PMID 17322287, PMID 11274203, PMID 14562106